Pathway figure: Neuroprotection by the gaseous molecules H2S and CO
Paper: Neuroprotection Is in the Air—Inhaled Gases on Their Way to the Neurons. Stefanie Scheid, et al. Cells. 2023 Oct;12(20). PMC10605176, F2
Possible Homo sapiens genes, matched automatically to the figure's text: AKT1, AKT2, AKT3, BAX, BCL2, HMOX1, HSP90AA1, HSP90B1, TRAP1, HSP90AB1, CRK, MAPK14, MAPK1, AIMP2, GRAP2, AHSA1, POLDIP2, MAPK11, MAPK12, MAPK13, MAPK3, MAPK8, MAPK9, MAPK10, SGCB, GUCY1A2, GUCY1A1, GUCY1B1, GUCY1B2

Caption: Schematic overview of neuroprotection by the gaseous molecules H2S and CO. (a) H2S suppresses apoptosis of neuronal cells by reducing the expression of the pro-apoptotic Bax protein and increasing the expression of the anti-apoptotic protein BCL-2. Regulation of the p38/Erk1/2 signaling pathway and the heat-shock response are key elements in facilitating the neuroprotective effect of H2S. Furthermore, H2S decreases the expression of apoptotic and pro-inflammatory markers, such as caspase-3, ICAM-1, VEGF, and iNOS. (b) CO reduces neuroinflammation by downregulation of the expression of pro-inflammatory cytokines. CO also differentially regulates the activation of MAP kinases ERK1/2 and p38, resulting in anti-apoptotic signaling. Moreover, CO promotes neuronal cell survival and modulates the heat-shock response.
